Ntn3 (MGI:MGI:1341188)
Organism: Mus musculus
Type: Gene Ontology causal activity model

Annotated activities:
- Ntn3 acts causally upstream of or within axonogenesis [author statement supported by traceable reference: PMID 10381568]
- Ntn3 acts causally upstream of or within regulation of DNA-templated transcription [sequence alignment: PMID 15520228]
- Ntn3 acts causally upstream of or within myoblast fusion [sequence alignment: PMID 15520228]
- Ntn3 has signaling receptor binding; input Neo1 [physical interaction: PMID 15520228]
- Ntn3 has signaling receptor binding [direct assay: PMID 10366627]
Other statements:
- Ntn3 (located in Golgi apparatus) [direct assay: PMID 10381568]
- Ntn3 (located in extracellular region) [direct assay: PMID 10381568]